A mathematical model

Compartments: bioreactor (size 1)

Species
- Phosphate: symbol pi_e; initial 1
- Formate: symbol for_e; initial 1
- H+: symbol h_e; initial 1
- O2: symbol o2_e; initial 1
- D-Lactate: symbol lac__D_e; initial 1
- Pyruvate: symbol pyr_e; initial 1
- Ethanol: symbol etoh_e; initial 1
- L-Glutamine: symbol gln__L_e; initial 10
- 2-Oxoglutarate: symbol akg_e; initial 1
- CO2: symbol co2_e; initial 1
- Acetaldehyde: symbol acald_e; initial 1
- L-Glutamate: symbol glu__L_e; initial 1
- L-Malate: symbol mal__L_e; initial 1
- biomass: symbol X; initial 0.001
- Fumarate: symbol fum_e; initial 1
- D-Fructose: symbol fru_e; initial 1
- Succinate: symbol succ_e; initial 1
- H2O: symbol h2o_e; initial 20
- Ammonium: symbol nh4_e; initial 1
- Acetate: symbol ac_e; initial 1
- D-Glucose: symbol glc__D_e; initial 20
- dummy_S: initial 0

Reactions
1. EX_pi_e: (nothing) => dummy_S
   rate = 0
2. EX_for_e: (nothing) => dummy_S
   rate = 0
3. EX_h_e: (nothing) => dummy_S
   rate = 0
4. EX_o2_e: (nothing) => dummy_S
   rate = 0
5. EX_lac__D_e: (nothing) => dummy_S
   rate = 0
6. EX_pyr_e: (nothing) => dummy_S
   rate = 0
7. EX_etoh_e: (nothing) => dummy_S
   rate = 0
8. EX_gln__L_e: (nothing) => dummy_S
   rate = 0
9. EX_akg_e: (nothing) => dummy_S
   rate = 0
10. EX_co2_e: (nothing) => dummy_S
   rate = 0
11. EX_acald_e: (nothing) => dummy_S
   rate = 0
12. EX_glu__L_e: (nothing) => dummy_S
   rate = 0
13. EX_mal__L_e: (nothing) => dummy_S
   rate = 0
14. EX_X: (nothing) => dummy_S
   rate = 0
15. EX_fum_e: (nothing) => dummy_S
   rate = 0
16. EX_fru_e: (nothing) => dummy_S
   rate = 0
17. EX_succ_e: (nothing) => dummy_S
   rate = 0
18. EX_h2o_e: (nothing) => dummy_S
   rate = 0
19. EX_nh4_e: (nothing) => dummy_S
   rate = 0
20. EX_ac_e: (nothing) => dummy_S
   rate = 0
21. EX_glc__D_e: (nothing) => dummy_S
   rate = 0

Rules and equations
- pEX_pi_e = EX_pi_e
- pEX_for_e = EX_for_e
- pEX_h_e = EX_h_e
- pEX_o2_e = EX_o2_e
- pEX_lac__D_e = EX_lac__D_e
- pEX_pyr_e = EX_pyr_e
- pEX_etoh_e = EX_etoh_e
- pEX_gln__L_e = EX_gln__L_e
- pEX_akg_e = EX_akg_e
- pEX_co2_e = EX_co2_e
- pEX_acald_e = EX_acald_e
- pEX_glu__L_e = EX_glu__L_e
- pEX_mal__L_e = EX_mal__L_e
- pEX_X = EX_X
- pEX_fum_e = EX_fum_e
- pEX_fru_e = EX_fru_e
- pEX_succ_e = EX_succ_e
- pEX_h2o_e = EX_h2o_e
- pEX_nh4_e = EX_nh4_e
- pEX_ac_e = EX_ac_e
- pEX_glc__D_e = EX_glc__D_e

Parameters
dt = 0.1 3600*second; lb_EX_pi_e = -1000 10^-3 mole 3600*second^-1; ub_EX_pi_e = 1000 10^-3 mole 3600*second^-1; lb_EX_for_e = 0 10^-3 mole 3600*second^-1; ub_EX_for_e = 1000 10^-3 mole 3600*second^-1; lb_EX_h_e = -1000 10^-3 mole 3600*second^-1; ub_EX_h_e = 1000 10^-3 mole 3600*second^-1; lb_EX_o2_e = -1000 10^-3 mole 3600*second^-1; ub_EX_o2_e = 1000 10^-3 mole 3600*second^-1; lb_EX_lac__D_e = 0 10^-3 mole 3600*second^-1; ub_EX_lac__D_e = 1000 10^-3 mole 3600*second^-1; lb_EX_pyr_e = 0 10^-3 mole 3600*second^-1
ub_EX_pyr_e = 1000 10^-3 mole 3600*second^-1; lb_EX_etoh_e = 0 10^-3 mole 3600*second^-1; ub_EX_etoh_e = 1000 10^-3 mole 3600*second^-1; lb_EX_gln__L_e = 0 10^-3 mole 3600*second^-1; ub_EX_gln__L_e = 1000 10^-3 mole 3600*second^-1; lb_EX_akg_e = 0 10^-3 mole 3600*second^-1; ub_EX_akg_e = 1000 10^-3 mole 3600*second^-1; lb_EX_co2_e = -1000 10^-3 mole 3600*second^-1; ub_EX_co2_e = 1000 10^-3 mole 3600*second^-1; lb_EX_acald_e = 0 10^-3 mole 3600*second^-1; ub_EX_acald_e = 1000 10^-3 mole 3600*second^-1; lb_EX_glu__L_e = 0 10^-3 mole 3600*second^-1
ub_EX_glu__L_e = 1000 10^-3 mole 3600*second^-1; lb_EX_mal__L_e = 0 10^-3 mole 3600*second^-1; ub_EX_mal__L_e = 1000 10^-3 mole 3600*second^-1; lb_EX_X = 0 10^-3 mole 3600*second^-1; ub_EX_X = 1000 10^-3 mole 3600*second^-1; lb_EX_fum_e = 0 10^-3 mole 3600*second^-1; ub_EX_fum_e = 1000 10^-3 mole 3600*second^-1; lb_EX_fru_e = 0 10^-3 mole 3600*second^-1; ub_EX_fru_e = 1000 10^-3 mole 3600*second^-1; lb_EX_succ_e = 0 10^-3 mole 3600*second^-1; ub_EX_succ_e = 1000 10^-3 mole 3600*second^-1; lb_EX_h2o_e = -1000 10^-3 mole 3600*second^-1
ub_EX_h2o_e = 1000 10^-3 mole 3600*second^-1; lb_EX_nh4_e = -1000 10^-3 mole 3600*second^-1; ub_EX_nh4_e = 1000 10^-3 mole 3600*second^-1; lb_EX_ac_e = 0 10^-3 mole 3600*second^-1; ub_EX_ac_e = 1000 10^-3 mole 3600*second^-1; lb_EX_glc__D_e = -10 10^-3 mole 3600*second^-1; ub_EX_glc__D_e = 1000 10^-3 mole 3600*second^-1

This is ecoli (TOP) (SBML model, repository matthiaskoenig/sbmlutils).



E.coli core DFBA model
Model version: 6
TOP model
Main comp DFBA model by combining fba, update and bounds model with additional kinetics in the top model.
Description
This is a metabolism model of Escherichia coli str. K-12 substr. MG1655 in SBML format.
The content of this model has been carefully created in a manual research effort. This file has been exported from the software COBRApy and further processed with the JSBML-based ModelPolisher application.
Copyright © 2016 The Regents of the University of California.
Redistribution and use of any part of this model from BiGG Models knowledge-base, with or without modification, are permitted provided that the following conditions are met:
Redistributions of this SBML file must retain the above copyright notice, this list of conditions and the following disclaimer.
Redistributions in a different form must reproduce the above copyright notice, this list of conditions and the following disclaimer in the documentation and/or other materials provided with the distribution.
For specific licensing terms about this particular model and regulations of commercial use, see this model in BiGG Models knowledge-base.
References When using content from BiGG Models knowledge-base in your research works, please cite
King ZA, Lu JS, Dräger A, Miller PC, Federowicz S, Lerman JA, Ebrahim A, Palsson BO, and Lewis NE. (2015). BiGG Models: A platform for integrating, standardizing, and sharing genome-scale models. Nucl Acids Res. doi:10.1093/nar/gkv1049